Organism: Escherichia coli K-12
EC: 3.5.4.4

Function
Involved in deaminase activity. Adenosine + H(2)O = inosine + NH(3).

Reactions catalysed
Adenosine + Water + Hydrogen Ion => Ammonium + Inosine
Deoxyinosine + Ammonium <= Water + Hydrogen Ion + Deoxyadenosine

Enzyme or complex: adenosine deaminase (Adenosine deaminase, add, UniProt P22333)